Organism: Cereibacter sphaeroides (strain ATCC 17023 / DSM 158 / JCM 6121 / CCUG 31486 / LMG 2827 / NBRC 12203 / NCIMB 8253 / ATH 2.4.1.) (Rhodobacter sphaeroides)

Sub-pathway: (R)-pantoate from 3-methyl-2-oxobutanoate
Step 1 of 2: 3-methyl-2-oxobutanoate hydroxymethyltransferase, gene panB (RHOS4_03350), UniProt Q3J5N1, EC 2.1.2.11
  (6R)-5,10-methylene-5,6,7,8-tetrahydrofolate + 3-methyl-2-oxobutanoate + H2O = 2-dehydropantoate + (6S)-5,6,7,8-tetrahydrofolate [RHEA:11824]
  Cofactors: Mg(2+)
  Location: Cytoplasm
  Evidence for the pathway: by sequence model

Sub-pathway: (R)-pantothenate from (R)-pantoate and beta-alanine
Step 1 of 1: Pantothenate synthetase, gene panC (RHOS4_03360), UniProt Q3J5N0, EC 6.3.2.1
  (R)-pantoate + beta-alanine + ATP = (R)-pantothenate + AMP + diphosphate + H(+) [RHEA:10912]
  Location: Cytoplasm
  Evidence for the pathway: by sequence model

Pathway: (R)-pantothenate biosynthesis (cofactor biosynthesis) in Cereibacter sphaeroides (strain ATCC 17023 / DSM 158 / JCM 6121 / CCUG 31486 / LMG 2827 / NBRC 12203 / NCIMB 8253 / ATH 2.4.1.) (Rhodobacter sphaeroides).
